Reaction: H2O + Perillyl-CoA <-> 2-Hydroxy-4-isopropenylcyclohexane-1-carboxyl-CoA (SABIO-RK)